# ABO, ABO blood group (transferase A, alpha 1-3-N-acetylgalactosaminyltransferase; transferase B, alpha 1-3-galactosyltransferase) (Macaca mulatta)

Lipid-related gene in the LIPID MAPS Proteome Database (LMP013679). Gene ID 722252.

Synonyms: RH*ABO;
Alternate names: ABO blood group (transferase A, alpha 1-3-N-acetylgalactosaminyltransferase; transferase B, alpha 1-3-galactosyltransferase); histo-blood group ABO glycosyltransferase;
Map Location: chromosome:15